Quinidine
KEGG compound C06527
Also called: (+)-Quinidine

[Properties]
* Formula: C20H24N2O2
* Exact mass: 324.1838
* Mol weight: 324.42

[Reactions]
* Quinidinone + NADPH + H+ <=> Quinidine + NADP+ (R08494)

[Pathways]
* Biosynthesis of alkaloids derived from shikimate pathway (map01063)

[Classification]
* Phytochemical compounds > Alkaloids > Alkaloids derived from tryptophan and anthranilic acid > Quinoline alkaloids

[Comment]
* Same as: D08458

[Cross-references]
* CAS: 56-54-2
* PubChem: 8758
* ChEBI: 182417 28593
* KNApSAcK: C00031117
* PDB-CCD: QDN[PDBj]
* J-GLOBAL: J4.570E
